MNXR181573: alcohol dehydrogenase [NAD(P)+]

Reaction: NADH + H(+) + levopimaradienal = levopimaradienol + NAD(+)
Mass and charge balanced.
Compounds:
- NADH (MNXM10; chebi:57945), C21H27N7O14P2, charge -2, SMILES NC(=O)C1=CN([C@@H]2O[C@H](COP(=O)([O-])OP(=O)([O-])OC[C@H]3O[C@@H](N4C=NC5=C4N=CN=C5N)[C@H](O)[C@@H]3O)[C@@H](O)[C@H]2O)C=CC1
- H(+) (MNXM1; mnx:PROTON), H, charge 1, SMILES [H+]
- levopimaradienal (MNXM734867; metacycM:CPD-8707), C20H30O, charge 0, SMILES CC(C)C1=CC[C@H]2C(=C1)CCC1[C@]2(C)CCC[C@@]1(C)C=O
- levopimaradienol (MNXM734877; metacycM:CPD-8705), C20H32O, charge 0, SMILES CC(C)C1=CC[C@H]2C(=C1)CCC1[C@](C)(CO)CCC[C@@]12C
- NAD(+) (MNXM8; chebi:57540), C21H26N7O14P2, charge -1, SMILES NC(=O)C1=CC=C[N+]([C@@H]2O[C@H](COP(=O)([O-])OP(=O)([O-])OC[C@H]3O[C@@H](N4C=NC5=C4N=CN=C5N)[C@H](O)[C@@H]3O)[C@@H](O)[C@H]2O)=C1
EC numbers: 1.1.1.71 (alcohol dehydrogenase [NAD(P)(+)])

The same reaction in each source database:
- ModelSEED rxn36247 (alcohol dehydrogenase [NAD(P)+]; ALCOHOL-DEHYDROGENASE-NADP+-RXN.c.metaexp.CPD-8705_CPD-8707_NAD_NADH; alcohol dehydrogenase [NAD(P)]; alcohol:NAD(P)+ oxidoreductase; aldehyde reductase (NADPH/NADH); retinal reductase): NAD + levopimaradienol = NADH + H+ + levopimaradienal
